Causal activity model. Organism: Danio rerio.

1. activity of tet2 [PMID 34588613]
   is causally upstream of or within hematopoietic stem cell proliferation [PMID 34588613]
2. activity of tet2 [PMID 34588613]
   is causally upstream of or within hematopoietic progenitor cell differentiation [PMID 34588613]
3. activity of tet2 [PMID 34588613]
   is causally upstream of or within myeloid cell differentiation [PMID 34588613]
4. activity of tet2 [PMID 34588613]
   is causally upstream of or within erythrocyte differentiation [PMID 34588613]

Gene products: tet2

Model: Hematopoietic progenitor cell differentiation enabled by tet2 Drer